# PI-4KBETA2
Organism: Arabidopsis thaliana

Ligands in cell-cell communication lists:
1. NPC1 (Non-specific phospholipase C1): listed by PlantPhoneDB; from STRING
2. NPC2 (Non-specific phospholipase C2): listed by PlantPhoneDB; from STRING
3. NPC6 (Non-specific phospholipase C6): listed by PlantPhoneDB; from STRING
4. SEC10: listed by PlantPhoneDB; from interactome2.0